Organism: Saccharomyces cerevisiae S288C
Source: YeastCyc 27.5

Reactions in order:
1. L-cysteine + L-glutamate + ATP => H+ + γ-L-glutamyl-L-cysteine + phosphate + ADP (EC 6.3.2.2)
   enzyme: gamma-glutamylcysteine synthetase, encoded by GSH1 (YJL101C)
2. glycine + γ-L-glutamyl-L-cysteine + ATP => H+ + glutathione + phosphate + ADP (EC 6.3.2.3)
   enzyme: glutathione synthetase, encoded by GSH2 (YOL049W)
3. glutathione + a proteinogenic amino acid => L-cysteinylglycine + an α-(γ-L-glutamyl)-L-amino acid (EC 2.3.2.2)
   enzyme: gamma-glutamyltransferase, encoded by ECM38 (YLR299W)
4. L-cysteinylglycine + H2O => L-cysteine + glycine (EC 3.4.13.18)
   enzyme: Cys-Gly metallodipeptidase, encoded by DUG1 (YFR044C); cofactors: Zn2+, Mn2+; Km L-cysteinylglycine 400 µM; evidence: experimental, PMID 19346245, 17179087, 22277648. Note: Dug1p is a member of the metallopeptidase M20A family  Catalytic parameter in the presence of Zn2+ [PMID 19346245]  Km = 0.8 mM Kcat = 76.9 s^-1

Genes (4): GSH1, GSH2, ECM38, DUG1

This is the pathway superpathway of glutathione metabolism (truncated γ-glutamyl cycle)

Identifier: PWY3O-114
Synonyms: glutathione metabolism
Pathway class: Cofactor, Carrier, and Vitamin Degradation; Reductant Biosynthesis
Sub-pathways: glutathione degradation; glutathione biosynthesis
Evidence: computational, experimental
References: PMID 4144403, 12702279, 5076, 16102596, 10514563

Summary:
The tripeptide glutathione (GSH: L-γ-glutamyl-L-cysteinylglycine) is a prevalent intracellular thiol that is able to act as a cellular redox buffer due to its low redox potential (as reviewed in [PMID 12702279]). GSH is involved in many biological processes including: protein and DNA synthesis; amino acid transport; enzyme regulation; protection of cells against reactive oxygen compounds and free radicals, xenobiotics and heavy metals (as reviewed in [PMID 12702279]). GSH can also be used as a source of sulfur and cysteine in [PMID 1674526, 10514563].

Plants and animals metabolize GSH via the γ-glutamyl cycle. Whether or not this complete cycle exists in yeast and other microorganisms is open to debate [PMID 5076]. The two enzymes catalyzing the synthesis of GSH from its constituent amino acids, γ-glutamylcysteine synthetase (Gsh1p) and GSH synthetase (Gsh2p), are present in yeast (as reviewed in [PMID 12702279]). Yeast was also found to have γ-glutamyl transpeptidase (Ecm38p) and cysteinylglycine dipeptidase (CGase), two vacuolar-membrane-bound enzymes that are proposed to catalyze the complete hydrolysis of GSH to its constitutive amino acids [PMID 6143574, 11672438]. Although enzymatic activity for CGase was observed in S. cerevisiae, the open reading frame for CGase has yet to be identified in S. cerevisiae. The presence of the remaining two γ-glutamyl cycle enzymes, γ-glutamyl cyclotransferase and 5-oxoprolinase, is still in question [PMID 5076], suggesting that yeast may only have a truncated γ-glutamyl cycle.

S. cerevisiae also has been proposed to have an alternative pathway for degrading GSH that involves a novel GSH degradosomal protein complex comprised of the three gene products Dug1p, Dug2p, and Dug3p [PMID 17179087].
